Curated chemical-gene interactions, Comparative Toxicogenomics Database
Organism: Danio rerio

Interactions in context:
- the compound inhibits the reaction [[6-fluorotestosterone co-treated with Norgestrel] binds to and results in increased activity of AR protein] (PMID 33049310)
- the compound binds to and results in increased activity of ESR2B protein (PMID 33049310)

Compound: Trifluralin (MeSH D014274)
